MNXR116460: reaction in the MetaNetX namespace

Reaction: an aryl-carrier protein + H(+) + N(1)-(3,4-dihydroxybenzoyl)-N(8),N'(8)-citryl-bis(spermidine) = N(8),N'(8)-citryl-bis(spermidine) + O-[S-(3,4-dihydroxybenzoyl)pantetheine-4'-phosphoryl]serine residue
Mass and charge balanced.
Compounds:
- an aryl-carrier protein (MNXM1089678; metacycM:Aryl-Carrier-Proteins), C14H25N3O8PS*2, charge -1, SMILES [*]N[C@@H](COP(=O)([O-])OCC(C)(C)[C@@H](O)C(=O)NCCC(=O)NCCS)C([*])=O
- H(+) (MNXM1; mnx:PROTON), H, charge 1, SMILES [H+]
- N(1)-(3,4-dihydroxybenzoyl)-N(8),N'(8)-citryl-bis(spermidine) (MNXM8926; chebi:149594), C27H48N6O8, charge 2, SMILES [NH3+]CCC[NH2+]CCCCNC(=O)CC(O)(CC(=O)NCCCC[NH2+]CCCNC(=O)C1=CC=C(O)C(O)=C1)C(=O)[O-]
- N(8),N'(8)-citryl-bis(spermidine) (MNXM12423; chebi:149592), C20H45N6O5, charge 3, SMILES [NH3+]CCC[NH2+]CCCCNC(=O)CC(O)(CC(=O)NCCCC[NH2+]CCC[NH3+])C(=O)[O-]
- O-[S-(3,4-dihydroxybenzoyl)pantetheine-4'-phosphoryl]serine residue (MNXM6851; chebi:144963), C21H29N3O11PS*2, charge -1, SMILES [*]N[C@@H](COP(=O)([O-])OCC(C)(C)[C@@H](O)C(=O)NCCC(=O)NCCSC(=O)C1=CC=C(O)C(O)=C1)C([*])=O

The same reaction in each source database:
- MetaCyc RXN-10682: N8,N'8-citryl-bis(spermidine) + a 3,4-dihydroxybenzoyl-[aryl-carrier protein] => N1-(3,4-dihydroxybenzoyl)-N8,N'8-citryl-bis(spermidine) + an aryl-carrier protein + H+
